gno (ZFIN:ZDB-GENE-070117-2090)
GO-CAM causal activity model. Organism: Danio rerio.

Annotated activities:
- ZDB-GENE-070117-2090 acts causally upstream of or within notochord development [mutant phenotype: PMID 9007234]
- ZDB-GENE-070117-2090 acts causally upstream of or within somite development [mutant phenotype: PMID 9007234]